Insulin‐like peptide 3 (INSL3) on osteoblasts
Relaxin and insulin‐like peptide 3 in the musculoskeletal system: from bench to bedside. Alberto Ferlin, et al. Br J Pharmacol. 2017 May;174(10):1015-1024. PMC5406297, F2

Effects of insulin‐like peptide 3 (INSL3) on osteoblasts. INSL3 is constitutively released by the Leydig cells of the testis under the control of luteinizing hormone (LH). Once in the bloodstream, INSL3 acts on osteoblasts through RXFP2, the INSL3 receptor. The downstream signalling pathway of INSL3 in osteoblasts involves the activation of adenylate cyclase (AC), the increase in intracellular cAMP levels and the downstream activation of MAPK. The action of INSL3 on osteoblasts finally results in cell proliferation and differentiation, extracellular matrix formation (collagen and matrix proteins), mineralization and indirect regulation of osteoclastogenesis to maintaining the balance between bone formation and resorption.
